Reaction: (2E,7Z,10Z,13Z,16Z)-docosapentaenoyl-CoA (MNXM1103977) + H2O (WATER) = (3R)-hydroxy-(7Z,10Z,13Z,16Z)-docosatetraenoyl-CoA (MNXM145827)
Mass and charge balanced.

The same reaction in each source database:
- MetaCyc: (3R,7Z,10Z,13Z,16Z)-3-hydroxydocosatetraenoyl-CoA => (2E,7Z,10Z,13Z,16Z)-docosa-2,7,10,13,16-pentaenoyl-CoA + H2O
- Rhea: (3R)-hydroxy-(7Z,10Z,13Z,16Z)-docosatetraenoyl-CoA = (2E,7Z,10Z,13Z,16Z)-docosapentaenoyl-CoA + H2O
- ModelSEED: (3R)-hydroxyadrenoyl-CoA = H2O + (2E,7Z,10Z,13Z,16Z)-docosa-2,7,10,13,16-pentaenoyl-CoA

Names: very-long-chain (3R)-3-hydroxyacyl-CoA dehydratase
EC numbers: 4.2.1.134 (very-long-chain (3R)-3-hydroxyacyl-CoA dehydratase)
Source identifiers: MetaCyc RXN-16113, Rhea 39327, ModelSEED rxn45872
MetaNetX MNXR119861
